UDP-glucose:D-fructose-6-phosphate 2-alpha-D-glucosyltransferase
KEGG reaction R00766

Equation
UDP-glucose + D-Fructose 6-phosphate <=> UDP + Sucrose 6'-phosphate

Compounds
  UDP (C00015, C9H14N2O12P2)
  UDP-glucose (C00029, C15H24N2O17P2)
  D-Fructose 6-phosphate (C00085, C6H13O9P)
  Sucrose 6'-phosphate (C02591, C12H23O14P)

Substrate-product pairs
  UDP / UDP-glucose (RC00005)
  D-Fructose 6-phosphate / Sucrose 6'-phosphate (RC00028)
  UDP-glucose / Sucrose 6'-phosphate (RC02748)

Pathways
  Starch and sucrose metabolism (map00500)
  Metabolic pathways (map01100)
  Biosynthesis of secondary metabolites (map01110)

Enzymes
  sucrose-phosphate synthase (EC 2.4.1.14)

Orthologs
  sucrose-phosphate synthase (sps, SPS, K00696): Arabidopsis SPS3F, ATSPS4F, SPS2F, SPS1F

Comment
  Same as: R06073

Cross-references
  RHEA: 22175
